One subsystem of iJN678, a genome-scale metabolic model of Synechocystis sp. PCC 6803: 15 reactions and 21 genes.

- Acetate + ATP ⇌ Acetyl phosphate + ADP in the cytosol. Acetate kinase (EC 2.7.2.15, 2.7.2.1), encoded by ackA.
- Acetyl-CoA + Phosphate ⇌ Acetyl phosphate + CoA in the cytosol. Phosphotransacetylase (EC 2.3.1.8), encoded by pta.
- Dihydroxyacetone phosphate → Methylglyoxal + Phosphate in the cytosol. Methylglyoxal synthase (EC 4.2.3.3), encoded by sll0036.
- Reduced glutathione + Methylglyoxal ⇌ (R)-S-Lactoylglutathione in the cytosol. Lactoylglutathione lyase (EC 4.4.1.5), encoded by slr0381.
- H2O + (R)-S-Lactoylglutathione → Reduced glutathione + H+ + D-Lactate in the cytosol. Hydroxyacylglutathione hydrolase (EC 3.1.2.6), encoded by HAGH1 or slr1259.
- Reduced glutathione + D-Lactaldehyde + NAD+ ⇌ H+ + (R)-S-Lactoylglutathione + NADH in the cytosol. D-Lactaldehyde NAD+ oxidoreductase (glutathione-formylating), encoded by sll0990.
- D-Lactate + NAD+ ⇌ H+ + NADH + Pyruvate in the cytosol. D-lactate dehydrogenase (EC 1.1.1.28), encoded by ddh.
- CoA + 2 Oxidized ferredoxin + Pyruvate → Acetyl-CoA + CO2 + 2 Reduced ferredoxin + H+ in the cytosol. Pyruvate-ferredoxin oxidoreductase (EC 1.2.7.11, 1.2.7.1), encoded by nifJ.
- Acetyl-CoA + ATP + Bicarbonate ⇌ ADP + H+ + Malonyl CoA + Phosphate in the cytosol. Acetyl-CoA carboxylase (EC 6.4.1.2), encoded by accA and accB and accC and accD.
- 3-Methyl-2-oxobutanoate + Acetyl-CoA + H2O → 3-Carboxy-3-hydroxy-4-methylpentanoate + CoA + H+ in the cytosol. 2-isopropylmalate synthase (EC 2.3.3.13), encoded by leuA or leuA.
- ATP + H2O + Pyruvate → AMP + 2 H+ + Phosphoenolpyruvate + Phosphate in the cytosol. Phosphoenolpyruvate synthase (EC 2.7.9.2), encoded by ppsA.
- CO2 + H2O + Phosphoenolpyruvate → H+ + Oxaloacetate + Phosphate in the cytosol. Phosphoenolpyruvate carboxylase (EC 4.1.1.31), encoded by ppc.
- CoA + NAD+ + Pyruvate → Acetyl-CoA + CO2 + NADH in the cytosol. Pyruvate dehydrogenase (EC 1.8.1.4, 1.2.1.51, 1.2.4.1, 2.3.1.12), encoded by pdhB and odhB and phdD.
- L-Malate + NADP+ → CO2 + NADPH + Pyruvate in the cytosol. Malic enzyme (NADP) (EC 1.1.1.40), encoded by me.
- UDPglucose ⇌ UDPgalactose in the cytosol. UDPglucose 4-epimerase (EC 5.1.3.2), encoded by galE or galE or galE.

Genes: ackA, accA, accB, accC, accD, HAGH1, slr1259, sll0990, sll0036, slr0381, ddh, leuA, me, nifJ, pta, galE, ppc, ppsA, pdhB, odhB, phdD

Subsystem: Pyruvate metabolism